BQ 788
organism not stated, Comparative Toxicogenomics Database, MeSH C086539

BQ 788 results in decreased activity of protein:
- EDNRB (PMID 15605384)

Interactions in context:
- BQ 788 binds to and results in decreased activity of EDNRB protein (PMID 11028503, 12363203, 12686472)
